Fur regulon
Enterobacter sp. 638, RegPrecise 3

Biological process: Iron homeostasis
Effector: Iron ion, (Fe2+)
Regulator family: FUR
Regulator locus tag: Ent638_1198
Regulog: Fur - Enterobacteriales
Regulator type: Transcription factor
Regulation mode: repressor (activator)
Size: 77 genes in 36 operons
Method: comparative genomics reconstruction; positions are relative to the first gene's start codon

Regulated operons:
Operon dps
  Site: TAACATTATTATCACTATT at -118 (score 4.1)
  dps (Ent638_1299): DNA protection ferritin-like protein
Operon ftnA
  Sites: TATTTTAATAAATAATATC at -103 (score 3.7); AATAAATAATATCTTTATT at -97 (score 3.6)
  ftnA (Ent638_2486): ferritin
Operon Ent638_1079
  Site: GGGAATGATTTGCAATATC at -109 (score 4.3)
  Ent638_1079: TonB-dependent siderophore receptor
Operon Ent638_1100-Ent638_1099
  Sites: GTAAATGATATACATTTTC at -62 (score 4.3); GATATACATTTTCATTATC at -56 (score 4.5); CATTTTCATTATCATTTTT at -50 (score 4.3)
  Ent638_1100: putative receptor
  Ent638_1099: TonB-dependent siderophore/colicin receptor
Operon eitA-eitB-eitC-eitD
  Sites: TAAAATGAGTTTCATTATC at -73 (score 4.8); GAGTTTCATTATCATTAAA at -67 (score 4.2)
  eitA (Ent638_3205): citrate-dependent iron(III) ABC transporter, peiplasmic component
  eitB (Ent638_3206): citrate-dependent iron(III) ABC transporter, permease component
  eitC (Ent638_3207): citrate-dependent iron(III) ABC transporter, ATPase component
  eitD (Ent638_3208): major facilitator superfamily MFS_1
Operon Ent638_1057-fcuA
  Sites: GATAATGAGTATAGTTCTC at -215 (score 4.6); GAGTATAGTTCTCATTCTC at -209 (score 4.1)
  Ent638_1057: putative periplasmic protein
  fcuA (Ent638_1058): TonB-dependent siderophore receptor
Operon sdiA
  Site: AATAATGATTAGTTTTTTC at -39 (score 4.2)
  sdiA (Ent638_2503): transcriptional regulator of ftsQAZ gene cluster (LuxR/UhpA family)
Operon yncD
  Site: GAGAATAGTAATCATTATT at -112 (score 4.8)
  yncD (Ent638_2099): TonB-dependent siderophore outer membrane receptor
Operon yiuB-yiuC-yiuA
  Site: TCAATTGATAAGCATTATC at -131 (score 4.4)
  yiuB (Ent638_0575): ferric-enterobactin ABC-transporter, permease component
  yiuC (Ent638_0574): ferric-enterobactin ABC transporter ATP-binding protein
  yiuA (Ent638_0573): siderophore ABC transporter, substrate binding periplasmic protein
Operon fepB
  Sites: AAGAATAATTATCATTTAT at -159 (score 4.6); GAAAATGAGAAGCATTAAC at -44 (score 4.7)
  fepB (Ent638_1124): ferric enterobactin (enterochelin) binding protein; periplasmic component
Operon fepD-fepG-fepC
  Sites: GATAACGATAATTACTATC at -30 (score 4.8); GATAATTACTATCATTATC at -24 (score 5)
  fepD (Ent638_1122): iron-enterobactin (enterochelin) ABC transporter membrane protein
  fepG (Ent638_1121): iron-enterobactin (enterochelin) ABC transporter membrane protein
  fepC (Ent638_1120): iron-enterobactin (enterochelin) ABC transport ATPase
Operon feoA-feoB-Ent638_3823
  Site: AGAAACCATTCTCATTATC at -62 (score 4.5)
  feoA (Ent638_3821): ferrous iron transport protein A
  feoB (Ent638_3822): ferrous iron transport protein B
  Ent638_3823: ferrous iron transport protein C
Operon Ent638_0690-Ent638_0691-Ent638_0692-Ent638_0693
  Sites: GGTCATAATAATAATTCTC at -58 (score 4.3); AATAATAATTCTCGTTTAC at -52 (score 4.5)
  Ent638_0690: TonB-dependent siderophore receptor
  Ent638_0691: iron-hydroxamate transporter ATP-binding subunit
  Ent638_0692: iron-hydroxamate transporter substrate-binding subunit
  Ent638_0693: iron-hydroxamate transporter permease subunit
Operon ybdA
  Sites: GATAATGATAGTAATTATC at -94 (score 4.9); GATAGTAATTATCGTTATC at -88 (score 4.8)
  ybdA (Ent638_1123): enterobactin exporter EntS, MFS family
Operon fur
  Site: TATAATGAAACGCATTATC at -83 (score 4.5)
  fur (Ent638_1198): ferric uptake transcription regulator
Operon hmsT-fhuF
  Site: GATAATGATAACCAATATC at -237 (score 5.1)
  hmsT (Ent638_0528): diguanylate cyclase, involved in hemin storage
  fhuF (Ent638_0527): ferric iron reductase involved in ferric hydroximate transport
Operon sitA-sitB-sitC-sitD
  Sites: TTTAATGATAATTATTTTC at -98 (score 4.9); GATAATTATTTTCATTTAA at -92 (score 4.5)
  sitA (Ent638_1111): iron ABC transporter, periplasmic substrate-binding protein
  sitB (Ent638_1112): ATP-binding protein for iron and manganese ABC transporter
  sitC (Ent638_1113): iron ABC transporter, membrane protein
  sitD (Ent638_1114): iron ABC transporter, membrane protein
Operon gpmA
  Sites: TATAATGAGAATTGTTATC at -164 (score 4.7); GAGAATTGTTATCATTCAA at -158 (score 4.1)
  gpmA (Ent638_1246): phosphoglyceromutase 1
Operon hemP-hemR-hemS-hemT-hemU-hemV
  Sites: TTTGTTGATAATGATTATC at -50 (score 4.2); GATAATGATTATCATTGTT at -44 (score 5.1)
  hemP (Ent638_1742): hemin uptake protein
  hemR (Ent638_1741): TonB-dependent outer membrane hemin receptor
  hemS (Ent638_1740): hemin transport protein
  hemT (Ent638_1739): hemin ABC transporter, substrate-binding protein
  hemU (Ent638_1738): hemin transport ABC permease protein
  hemV (Ent638_1737): hemin transport system ATP-binding protein
Operon sufA-sufB-sufC-sufD-sufS-sufE
  Sites: TGAAGTGATAATCGTTATC at -67 (score 4.4); GATAATCGTTATCACTAAC at -61 (score 4.7)
  sufA (Ent638_1760): scaffold protein for iron-sulfur cluster assembly
  sufB (Ent638_1761): FeS assembly protein
  sufC (Ent638_1762): FeS assembly ATPase
  sufD (Ent638_1763): FeS assembly protein
  sufS (Ent638_1764): Selenocysteine lyase
  sufE (Ent638_1765): cysteine desulfuration protein
Operon yjjZ
  Sites: GATATTGGTTATCATTATC at -37 (score 5.2); GGTTATCATTATCATATTG at -31 (score 4)
  yjjZ (Ent638_0529): putative membrane protein
Operon Ent638_3755-bfr
  Sites: TGTAATCATAATTATTCTC at -55 (score 4.7); CATAATTATTCTCACTTAC at -49 (score 4.2)
  Ent638_3755: bacterioferritin-associated ferredoxin
  bfr (Ent638_3754): bacterioferrin
Operon oppA-oppB-oppC-oppD-oppF
  Site: GTAGATGAGAATGATTTTC at -247 (score 4)
  oppA (Ent638_2302): oligopeptide ABC transporter; periplasmic binding protein
  oppB (Ent638_2301): oligopeptide ABC transporter, permease protein
  oppC (Ent638_2300): oligopeptide ABC transporter, permease protein
  oppD (Ent638_2299): oligopeptide ABC transporter, ATP-binding protein
  oppF (Ent638_2298): oligopeptide ABC transporter, ATP-binding protein
Operon sodA
  Sites: GGCATTGATAATCATTTTC at -100 (score 4.7); GATAATCATTTTCAATATC at -94 (score 5)
  sodA (Ent638_4063): manganese/iron superoxide dismutase
Operon yncE
  Site: AATAATGATTACTATTCTC at -100 (score 4.8)
  yncE (Ent638_2098): putative receptor, ATP binding
Operon yijD-ycdO-ycdB
  Site: CGTAATGATAATCACTATC at -76 (score 4.9)
  yijD (Ent638_1545): iron permease FTR1
  ycdO (Ent638_1546): Ferrous ion transport periplasmic protein
  ycdB (Ent638_1547): Dyp-type peroxidase
Operon Ent638_1125-entE-Ent638_1127-Ent638_1128-Ent638_1129
  Sites: GTTAATGCTTCTCATTTTC at -162 (score 4.5); ATAAATGATAATTATTCTT at -47 (score 4.5)
  Ent638_1125: isochorismate synthetase, siderophore biosynthesis
  entE (Ent638_1126): 2,3-dihydroxybenzoate-AMP ligase component of enterobactin synthase complex
  Ent638_1127: enterobactin synthetase component B (isochorismatase)
  Ent638_1128: 2,3-dihydro-2,3-dihydroxybenzoate dehydrogenase, enterochelin biosynthesis
  Ent638_1129: putative protein PaaI, possibly involved in aromatic compounds catabolism
Operon mntH
  Sites: GATCTTGATAATCATTCTC at -67 (score 4.8); GATAATCATTCTCATTTTG at -61 (score 4.8)
  mntH (Ent638_2926): Mn2+/Fe2+ transporter, NRAMP family
Operon fepA-entD
  Sites: ATTATTGATAACTATTTTC at -196 (score 4.4); GATAACTATTTTCATTTGC at -190 (score 4.4)
  fepA (Ent638_1116): TonB-dependent siderophore receptor FepA
  entD (Ent638_1115): enterochelin synthetase, component D (phoshpantetheinyltransferase)
Operon yqjH
  Site: AGCAATCATTATCATTTAA at -61 (score 4.1)
  yqjH (Ent638_3524): FAD-binding 9, siderophore-interacting domain protein
Operon cirA
  Sites: TTAATTGATAATAGTTATC at -200 (score 4.3); GATAATAGTTATCGTTTGC at -194 (score 4.5)
  cirA (Ent638_2756): TonB-dependent ferric iron-catecholate receptor
Operon exbB-exbD
  Site: ACTAATGAGAACCACTATC at -97 (score 4.3)
  exbB (Ent638_3417): TonB-dependent siderophore transporter component ExbB
  exbD (Ent638_3416): TonB-dependent siderophore transporter component ExbD
Operon foxA
  Site: GGTAATAATTCTTATTAAC at -45 (score 4.7)
  foxA (Ent638_0493): TonB-dependent siderophore receptor
Operon Ent638_3442
  Site: TTGAATGATTCTCAATTAC at -118 (score 4.1)
  Ent638_3442: TonB-dependent siderophore receptor
Operon Ent638_1080
  Site: GCAAATCATTCCCATTTGC at -59 (score 4.1)
  Ent638_1080: putative enterochelin esterase
Operon yhhY
  Sites: GACAATAATAATCATTCTC at -118 (score 4.9); AATAATCATTCTCATTCGC at -112 (score 4.7)
  yhhY (Ent638_3849): GCN5-related N-acetyltransferase
